EC 3.1.1.29: peptidyl-tRNA hydrolase (part 2 of 2)

Other names: aminoacyl-transfer ribonucleate hydrolase; aminoacyl-tRNA hydrolase; N-substituted aminoacyl transfer RNA hydrolase
Class: Hydrolases (EC 3.-.-.-) > Acting on ester bonds (EC 3.1.-.-) > Carboxylic ester hydrolases (EC 3.1.1.-)
Reaction catalysed:
- an N-acyl-L-alpha-aminoacyl-tRNA + H2O = an N-acyl-L-amino acid + a tRNA + H(+)
Rhea reactions: an N-acyl-L-alpha-aminoacyl-tRNA + H2O = an N-acyl-L-amino acid + a tRNA + H(+) (RHEA:54448)
Comments:
- The enzyme acts on premature protein synthesis products that dissociate from stalled ribosomes, cleaving the peptidyl chains and restoring functionality to the tRNA.
- In most organisms mutants with limited Pth activity accumulate peptidyl-tRNAs, reducing the availability of uncharged tRNAs below the limit that is necessary for protein synthesis and impairing cell growth.
- Two distinct classes of the enzyme, Pth and Pth2, have been identified.
- While most enzymes can recognize and cleave N-acylated aminoacyl-tRNAs, they are not able to act on N-formyl-methionyl-tRNA.

- Marinomonas sp. (strain MWYL1): pth (A6W1C9)
- Mesomycoplasma hyopneumoniae (strain 232) (Mycoplasma hyopneumoniae): pth (Q601M5)
- Mesomycoplasma hyopneumoniae (strain 7448) (Mycoplasma hyopneumoniae): pth (Q4A8G1)
- Mesomycoplasma hyopneumoniae (strain J / ATCC 25934 / NCTC 10110) (Mycoplasma hyopneumoniae): pth (Q4AAD0)
- Mesoplasma florum (strain ATCC 33453 / NBRC 100688 / NCTC 11704 / L1) (Acholeplasma florum): pth (Q6F240)
- Mesorhizobium japonicum (strain LMG 29417 / CECT 9101 / MAFF 303099) (Mesorhizobium loti (strain MAFF 303099)): pth (Q98HV6)
- Metallosphaera sedula (strain ATCC 51363 / DSM 5348 / JCM 9185 / NBRC 15509 / TH2): pth (A4YD82)
- Metamycoplasma arthritidis (strain 158L3-1) (Mycoplasma arthritidis): pth (B3PNH1)
- Methanocaldococcus jannaschii (strain ATCC 43067 / DSM 2661 / JAL-1 / JCM 10045 / NBRC 100440) (Methanococcus jannaschii): pth (Q60363)
- Methanococcoides burtonii (strain DSM 6242 / NBRC 107633 / OCM 468 / ACE-M): pth (Q12WH8)
- Methanococcus aeolicus (strain ATCC BAA-1280 / DSM 17508 / OCM 812 / Nankai-3): pth (A6UWF5)
- Methanococcus maripaludis (strain C5 / ATCC BAA-1333): pth (A4FYL9)
- Methanococcus maripaludis (strain C6 / ATCC BAA-1332): pth (A9A6B6)
- Methanococcus maripaludis (strain C7 / ATCC BAA-1331): pth (A6VJR3)
- Methanococcus maripaludis (strain DSM 14266 / JCM 13030 / NBRC 101832 / S2 / LL): pth (P61234)
- Methanococcus vannielii (strain ATCC 35089 / DSM 1224 / JCM 13029 / OCM 148 / SB): pth (A6USA3)
- Methanopyrus kandleri (strain AV19 / DSM 6324 / JCM 9639 / NBRC 100938): pth (Q8TV04)
- Methanosarcina acetivorans (strain ATCC 35395 / DSM 2834 / JCM 12185 / C2A): pth (Q8TKX4)
- Methanosarcina barkeri (strain Fusaro / DSM 804): pth (Q466V4)
- Methanosarcina mazei (strain ATCC BAA-159 / DSM 3647 / Goe1 / Go1 / JCM 11833 / OCM 88) (Methanosarcina frisia): pth (Q8Q0M4)
- Methanothermobacter thermautotrophicus (strain ATCC 29096 / DSM 1053 / JCM 10044 / NBRC 100330 / Delta H) (Methanobacterium thermoautotrophicum): pth (O27732)
- Methylacidiphilum infernorum (isolate V4) (Methylokorus infernorum (strain V4)): pth (B3E0Q7)
- Methylibium petroleiphilum (strain ATCC BAA-1232 / LMG 22953 / PM1): pth (A2SKU1)
- Methylobacillus flagellatus (strain ATCC 51484 / DSM 6875 / VKM B-1610 / KT): pth (Q1H3J3)
- Methylobacterium nodulans (strain LMG 21967 / CNCM I-2342 / ORS 2060): pth (B8IFN4)
- Methylobacterium radiotolerans (strain ATCC 27329 / DSM 1819 / JCM 2831 / NBRC 15690 / NCIMB 10815 / 0-1): pth (B1M1C0)
- Methylobacterium sp. (strain 4-46): pth (B0UGY2)
- Methylocella silvestris (strain DSM 15510 / CIP 108128 / LMG 27833 / NCIMB 13906 / BL2): pth (B8EK40)
- Methylococcus capsulatus (strain ATCC 33009 / NCIMB 11132 / Bath): pth (Q60A14)
- Methylorubrum extorquens (strain CM4 / NCIMB 13688) (Methylobacterium extorquens): pth (B7KNU7)
- Methylorubrum extorquens (strain PA1) (Methylobacterium extorquens): pth (A9W5L3)
- Methylorubrum populi (strain ATCC BAA-705 / NCIMB 13946 / BJ001) (Methylobacterium populi): pth (B1Z9F8)
- Moorella thermoacetica (strain ATCC 39073 / JCM 9320): pth (Q2RMC1)
- Mus musculus (Mouse): Mrpl58 (Q8R035), Ptrh2 (Q8R2Y8), Ptrh1 (Q8BW00), Ptrhd1 (D3Z4S3)
- Mycobacterium avium (strain 104): pth (A0QBW3)
- Mycobacterium bovis (strain ATCC BAA-935 / AF2122/97): pth (P65866)
- Mycobacterium bovis (strain BCG / Pasteur 1173P2): pth (A1KHF2)
- Mycobacterium bovis (strain BCG / Tokyo 172 / ATCC 35737 / TMC 1019): pth (C1AM05)
- Mycobacterium leprae (strain Br4923): pth (B8ZU62)
- Mycobacterium leprae (strain TN): pth (Q9CD49)
- Mycobacterium marinum (strain ATCC BAA-535 / M): pth (B2HDJ5)
- Mycobacterium sp. (strain JLS): pth (A3Q5H1)
- Mycobacterium sp. (strain KMS): pth (A1UL23)
- Mycobacterium sp. (strain MCS): pth (Q1B425)
- Mycobacterium tuberculosis (strain ATCC 25177 / H37Ra): pth (A5U157)
- Mycobacterium tuberculosis (strain ATCC 25618 / H37Rv): pth (P9WHN7)
- Mycobacterium tuberculosis (strain CDC 1551 / Oshkosh): pth (P9WHN6)
- Mycobacterium ulcerans (strain Agy99): pth (A0PW66)
- Mycobacteroides abscessus (strain ATCC 19977 / DSM 44196 / CCUG 20993 / CIP 104536 / JCM 13569 / NCTC 13031 / TMC 1543 / L948) (Mycobacterium abscessus): pth (B1MKD8)
- Mycolicibacterium gilvum (strain PYR-GCK) (Mycobacterium gilvum (strain PYR-GCK)): pth (A4T6N5)
- Mycolicibacterium paratuberculosis (strain ATCC BAA-968 / K-10) (Mycobacterium paratuberculosis): pth (Q741V9)
- Mycolicibacterium smegmatis (strain ATCC 700084 / mc(2)155) (Mycobacterium smegmatis): pth (A0R3D3)
- Mycolicibacterium vanbaalenii (strain DSM 7251 / JCM 13017 / BCRC 16820 / KCTC 9966 / NRRL B-24157 / PYR-1) (Mycobacterium vanbaalenii): pth (A1TEG1)
- Mycoplasma capricolum subsp. capricolum (strain California kid / ATCC 27343 / NCTC 10154): pth (Q2ST16)
- Mycoplasma mobile (strain ATCC 43663 / 163K / NCTC 11711) (Mesomycoplasma mobile): pth (Q6KHA3)
- Mycoplasma mycoides subsp. mycoides SC (strain CCUG 32753 / NCTC 10114 / PG1): pth (Q6MS28)
- Mycoplasmoides gallisepticum (strain R(low / passage 15 / clone 2)) (Mycoplasma gallisepticum): pth (Q8RLD7)
- Mycoplasmoides genitalium (strain ATCC 33530 / DSM 19775 / NCTC 10195 / G37) (Mycoplasma genitalium): pth (P47329)
- Mycoplasmoides pneumoniae (strain ATCC 29342 / M129 / Subtype 1) (Mycoplasma pneumoniae): pth (P78034)
- Mycoplasmopsis agalactiae (strain NCTC 10123 / CIP 59.7 / PG2) (Mycoplasma agalactiae): pth (A5IZI8)
- Mycoplasmopsis pulmonis (strain UAB CTIP) (Mycoplasma pulmonis): pth (Q98PE2)
- Mycoplasmopsis synoviae (strain 53) (Mycoplasma synoviae): pth (Q4A5E8)
- Myxococcus xanthus (strain DK1622): pth (Q1D292)
- Nanoarchaeum equitans (strain Kin4-M): pth (P61235)
- Neisseria gonorrhoeae (strain ATCC 700825 / FA 1090): pth (Q5F9L4)
- Neisseria gonorrhoeae (strain NCCP11945): pth (B4RK78)
- Neisseria meningitidis serogroup A / serotype 4A (strain DSM 15465 / Z2491): pth (Q9JV42)
- Neisseria meningitidis serogroup B (strain ATCC BAA-335 / MC58): pth (Q9K029)
- Neisseria meningitidis serogroup C (strain 053442): pth (A9M3M7)
- Neisseria meningitidis serogroup C / serotype 2a (strain ATCC 700532 / DSM 15464 / FAM18): pth (A1KT53)
- Nitratidesulfovibrio vulgaris (strain ATCC 29579 / DSM 644 / CCUG 34227 / NCIMB 8303 / VKM B-1760 / Hildenborough) (Desulfovibrio vulgaris): pth (Q72BR1)
- Nitratidesulfovibrio vulgaris (strain DP4) (Desulfovibrio vulgaris): pth (A1VDR1)
- Nitratidesulfovibrio vulgaris (strain DSM 19637 / Miyazaki F) (Desulfovibrio vulgaris): pth (B8DKL7)
- Nitrobacter hamburgensis (strain DSM 10229 / NCIMB 13809 / X14): pth (Q1QIV8)
- Nitrobacter winogradskyi (strain ATCC 25391 / DSM 10237 / CIP 104748 / NCIMB 11846 / Nb-255): pth (Q3SPM7)
- Nitrosococcus oceani (strain ATCC 19707 / BCRC 17464 / JCM 30415 / NCIMB 11848 / C-107): pth (Q3JDQ7)
- Nitrosomonas europaea (strain ATCC 19718 / CIP 103999 / KCTC 2705 / NBRC 14298): pth (Q82TQ6)
- Nitrosomonas eutropha (strain DSM 101675 / C91 / Nm57): pth (Q0AGY5)
- Nitrosospira multiformis (strain ATCC 25196 / NCIMB 11849 / C 71): pth (Q2YBH2)
- Nocardia farcinica (strain IFM 10152): pth (Q5YPZ6)
- Nostoc punctiforme (strain ATCC 29133 / PCC 73102): pth (B2JA15)
- Nostoc sp. (strain PCC 7120 / SAG 25.82 / UTEX 2576): pth (Q8YYK4)
- Novosphingobium aromaticivorans (strain ATCC 700278 / DSM 12444 / CCUG 56034 / CIP 105152 / NBRC 16084 / F199): pth (Q2G6G8)
- Oceanobacillus iheyensis (strain DSM 14371 / CIP 107618 / JCM 11309 / KCTC 3954 / HTE831): pth (Q8CXP8)
- Oleidesulfovibrio alaskensis (strain ATCC BAA-1058 / DSM 17464 / G20) (Desulfovibrio alaskensis): pth (Q30ZH1)
- Onion yellows phytoplasma (strain OY-M): pth (Q6YR64)
- Oryza sativa subsp. japonica (Rice): Os01g0693900 (Q5N9Q7)
- Paenarthrobacter aurescens (strain TC1): pth (A1R4G4)
- Parabacteroides distasonis (strain ATCC 8503 / DSM 20701 / CIP 104284 / JCM 5825 / NCTC 11152): pth (A6L8V3)
- Paraburkholderia phymatum (strain DSM 17167 / CIP 108236 / LMG 21445 / STM815) (Burkholderia phymatum): pth (B2JCN7)
- Paraburkholderia phytofirmans (strain DSM 17436 / LMG 22146 / PsJN) (Burkholderia phytofirmans): pth (B2SXG3)
- Paraburkholderia xenovorans (strain LB400): pth (Q145X4)
- Paracidovorax citrulli (strain AAC00-1) (Acidovorax citrulli): pth (A1TT75)
- Paracoccus denitrificans (strain Pd 1222): pth (A1B1H5)
- Paramagnetospirillum magneticum (strain ATCC 700264 / AMB-1) (Magnetospirillum magneticum): pth (Q2VZ24)
- Parasynechococcus marenigrum (strain WH8102): pth (Q7U9I5)
- Parvibaculum lavamentivorans (strain DS-1 / DSM 13023 / NCIMB 13966): pth (A7HVD7)
- Pasteurella multocida (strain Pm70): pth (P57820)
- Pectobacterium atrosepticum (strain SCRI 1043 / ATCC BAA-672) (Erwinia carotovora subsp. atroseptica): pth (Q6D557)
- Pectobacterium carotovorum subsp. carotovorum (strain PC1): pth (C6DHY7)
- Pediococcus pentosaceus (strain ATCC 25745 / CCUG 21536 / LMG 10740 / 183-1w): pth (Q03DZ8)
- Pelagibacter ubique (strain HTCC1062): pth (Q4FPG9)
- Pelobacter propionicus (strain DSM 2379 / NBRC 103807 / OttBd1): pth (A1AM05)
- Pelodictyon phaeoclathratiforme (strain DSM 5477 / BU-1): pth (B4SGM1)
- Persephonella marina (strain DSM 14350 / EX-H1): pth (C0QQW6)
- Phenylobacterium zucineum (strain HLK1): pth (B4R8Q8)
- Phocaeicola vulgatus (strain ATCC 8482 / DSM 1447 / JCM 5826 / CCUG 4940 / NBRC 14291 / NCTC 11154) (Bacteroides vulgatus): pth (A6L6X1)
- Photobacterium profundum (strain SS9): pth (Q6LNA9)
- Photorhabdus laumondii subsp. laumondii (strain DSM 15139 / CIP 105565 / TT01) (Photorhabdus luminescens subsp. laumondii): pth (Q7N5A1)
- Phytoplasma australiense: pth (B1VAH1)
- Phytoplasma mali (strain AT): pth (B3QZM3)
- Polaromonas sp. (strain JS666 / ATCC BAA-500): pth (Q12E01)
- Polynucleobacter asymbioticus (strain DSM 18221 / CIP 109841 / QLW-P1DMWA-1) (Polynucleobacter necessarius subsp. asymbioticus): pth (A4T070)
- Polynucleobacter necessarius subsp. necessarius (strain STIR1): pth (B1XS66)
- Porphyromonas gingivalis (strain ATCC 33277 / DSM 20709 / CIP 103683 / JCM 12257 / NCTC 11834 / 2561): pth (B2RHF2)
- Porphyromonas gingivalis (strain ATCC BAA-308 / W83): pth (Q7MXK9)
- Prochlorococcus marinus (strain AS9601): pth (A2BP49)
- Prochlorococcus marinus (strain MIT 9215): pth (A8G2Q9)
- Prochlorococcus marinus (strain MIT 9301): pth (A3PAX1)
- Prochlorococcus marinus (strain MIT 9303): pth (A2CCI1)
- Prochlorococcus marinus (strain MIT 9312): pth (Q31CT2)
- Prochlorococcus marinus (strain MIT 9313): pth (Q7V4V4)
- Prochlorococcus marinus (strain MIT 9515): pth (A2BUN1)
- Prochlorococcus marinus (strain NATL1A): pth (A2C082)
- Prochlorococcus marinus (strain NATL2A): pth (Q46HC4)
- Prochlorococcus marinus (strain SARG / CCMP1375 / SS120): pth (Q7VDT7)
- Prochlorococcus marinus subsp. pastoris (strain CCMP1986 / NIES-2087 / MED4): pth (Q7V342)
- Prosthecochloris aestuarii (strain DSM 271 / SK 413): pth (B4S8L3)
- Proteus mirabilis (strain HI4320): pth (B4EVR1)
- Pseudarthrobacter chlorophenolicus (strain ATCC 700700 / DSM 12829 / CIP 107037 / JCM 12360 / KCTC 9906 / NCIMB 13794 / A6) (Arthrobacter chlorophenolicus): pth (B8HFE2)
- Pseudoalteromonas atlantica (strain T6c / ATCC BAA-1087): pth (Q15SQ2)
- Pseudoalteromonas translucida (strain TAC 125): pth (Q3IK86)
- Pseudomonas aeruginosa (strain ATCC 15692 / DSM 22644 / CIP 104116 / JCM 14847 / LMG 12228 / 1C / PRS 101 / PAO1): pth (Q9HVC3)
- Pseudomonas aeruginosa (strain LESB58): pth (B7V0L8)
- Pseudomonas aeruginosa (strain UCBPP-PA14): pth (Q02G02)
- Pseudomonas entomophila (strain DSM 28517 / CCUG 61470 / CECT 7985 / L48): pth (Q1IEY8)
- Pseudomonas fluorescens (strain ATCC BAA-477 / NRRL B-23932 / Pf-5): pth (Q4K688)
- Pseudomonas fluorescens (strain Pf0-1): pth (Q3K6W2)
- Pseudomonas fluorescens (strain SBW25): pth (C3KCR9)
- Pseudomonas paraeruginosa (strain DSM 24068 / PA7) (Pseudomonas aeruginosa (strain PA7)): pth (A6VC68)
- Pseudomonas putida (Arthrobacter siderocapsulatus): arfB (P45388)
- Pseudomonas putida (strain ATCC 47054 / DSM 6125 / CFBP 8728 / NCIMB 11950 / KT2440): pth (Q88PX8)
- Pseudomonas putida (strain ATCC 700007 / DSM 6899 / JCM 31910 / BCRC 17059 / LMG 24140 / F1): pth (A5VYF8)
- Pseudomonas putida (strain GB-1): pth (B0KND4)
- Pseudomonas putida (strain W619): pth (B1JEQ3)
- Pseudomonas savastanoi pv. phaseolicola (strain 1448A / Race 6) (Pseudomonas syringae pv. phaseolicola (strain 1448A / Race 6)): pth (Q48MW1)
- Pseudomonas syringae pv. syringae (strain B728a): pth (Q4ZXX4)
- Pseudomonas syringae pv. tomato (strain ATCC BAA-871 / DC3000): pth (Q888C8)
- Pseudothermotoga lettingae (strain ATCC BAA-301 / DSM 14385 / NBRC 107922 / TMO) (Thermotoga lettingae): pth (A8F4D7)
- Psychrobacter arcticus (strain DSM 17307 / VKM B-2377 / 273-4): pth (Q4FVB5)
- Psychrobacter cryohalolentis (strain ATCC BAA-1226 / DSM 17306 / VKM B-2378 / K5): pth (Q1QED6)
- Psychromonas ingrahamii (strain DSM 17664 / CCUG 51855 / 37): pth (A1STD6)
- Pyrobaculum aerophilum (strain ATCC 51768 / DSM 7523 / JCM 9630 / CIP 104966 / NBRC 100827 / IM2): pth (Q8ZYM4)
- Pyrococcus abyssi (strain GE5 / Orsay): pth (Q9V108)
- Pyrococcus furiosus (strain ATCC 43587 / DSM 3638 / JCM 8422 / Vc1): pth (Q8U0N0)
- Pyrococcus horikoshii (strain ATCC 700860 / DSM 12428 / JCM 9974 / NBRC 100139 / OT-3): pth (O74017)
- Ralstonia nicotianae (strain ATCC BAA-1114 / GMI1000) (Ralstonia solanacearum): pth (Q8Y2E3)
- Ralstonia pickettii (strain 12J): pth (B2UER4)
- Renibacterium salmoninarum (strain ATCC 33209 / DSM 20767 / JCM 11484 / NBRC 15589 / NCIMB 2235): pth (A9WU36)
- Rhizobium etli (strain ATCC 51251 / DSM 11541 / JCM 21823 / NBRC 15573 / CFN 42): pth (Q2K5U1)
- Rhizobium etli (strain CIAT 652): pth (B3PV10)
- Rhizobium johnstonii (strain DSM 114642 / LMG 32736 / 3841) (Rhizobium leguminosarum bv. viciae): pth (Q1MDL5)
- Rhizobium leguminosarum bv. trifolii (strain WSM2304): pth (B5ZY55)
- Rhizobium meliloti (strain 1021) (Ensifer meliloti) (Sinorhizobium meliloti): pth (Q92N67)
- Rhizobium rhizogenes (strain K84 / ATCC BAA-868) (Agrobacterium radiobacter): pth (B9J795)
- Rhizorhabdus wittichii (strain DSM 6014 / CCUG 31198 / JCM 15750 / NBRC 105917 / EY 4224 / RW1) (Sphingomonas wittichii): pth (A5V626)
- Rhodococcus erythropolis (strain PR4 / NBRC 100887): pth (C1A349)
- Rhodococcus jostii (strain RHA1): pth (Q0S4R3)
- Rhodococcus opacus (strain B4): pth (C1AY15)
- Rhodopirellula baltica (strain DSM 10527 / NCIMB 13988 / SH1): pth (Q7UKV0)
- Rhodopseudomonas palustris (strain ATCC BAA-98 / CGA009): pth (Q6N1P9)
- Rhodopseudomonas palustris (strain BisA53): pth (Q07RP6)
- Rhodopseudomonas palustris (strain BisB18): pth (Q219F8)
- Rhodopseudomonas palustris (strain BisB5): pth (Q131M0)
- Rhodopseudomonas palustris (strain HaA2): pth (Q2ISF8)
- Rhodopseudomonas palustris (strain TIE-1): pth (B3Q7X3)
- Rhodospirillum centenum (strain ATCC 51521 / SW): pth (B6ITK3)
- Rhodospirillum rubrum (strain ATCC 11170 / ATH 1.1.1 / DSM 467 / LMG 4362 / NCIMB 8255 / S1): pth (Q2RMV4)
- Rickettsia africae (strain ESF-5): pth (C3PP46)
- Rickettsia akari (strain Hartford): pth (A8GP84)
- Rickettsia bellii (strain OSU 85-389): pth (A8GVL6)
- Rickettsia bellii (strain RML369-C): pth (Q1RI72)
- Rickettsia canadensis (strain McKiel): pth (A8EY65)
- Rickettsia conorii (strain ATCC VR-613 / Malish 7): pth (Q92H41)
- Rickettsia felis (strain ATCC VR-1525 / URRWXCal2) (Rickettsia azadi): pth (Q4UMK4)
- Rickettsia peacockii (strain Rustic): pth (C4K1L4)
- Rickettsia prowazekii (strain Madrid E): pth (Q9ZCV4)
- Rickettsia rickettsii (strain Iowa): pth (B0BUI6)
- Rickettsia rickettsii (strain Sheila Smith): pth (A8GSZ4)
- Rickettsia typhi (strain ATCC VR-144 / Wilmington): pth (Q68WD4)
- Roseiflexus castenholzii (strain DSM 13941 / HLO8): pth (A7NK01)
- Roseiflexus sp. (strain RS-1): pth (A5US07)
- Roseobacter denitrificans (strain ATCC 33942 / OCh 114) (Erythrobacter sp. (strain OCh 114)) (Roseobacter denitrificans): pth (Q161I4)
- Rubrobacter xylanophilus (strain DSM 9941 / JCM 11954 / NBRC 16129 / PRD-1): pth (Q1AXL4)
- Ruegeria pomeroyi (strain ATCC 700808 / DSM 15171 / DSS-3) (Silicibacter pomeroyi): pth (Q5LV91)
- Ruegeria sp. (strain TM1040) (Silicibacter sp.): pth (Q1GK69)
- Ruthia magnifica subsp. Calyptogena magnifica: pth (A1AXW5)
- Saccharolobus islandicus (strain L.S.2.15 / Lassen #1) (Sulfolobus islandicus): pth (C3MJ30)
- Saccharolobus islandicus (strain M.14.25 / Kamchatka #1) (Sulfolobus islandicus): pth (C3MYS2)
- Saccharolobus islandicus (strain M.16.27) (Sulfolobus islandicus): pth (C3MZS7)
- Saccharolobus islandicus (strain M.16.4 / Kamchatka #3) (Sulfolobus islandicus): pth (C4KJ09)
- Saccharolobus islandicus (strain Y.G.57.14 / Yellowstone #1) (Sulfolobus islandicus): pth (C3N851)
- Saccharolobus islandicus (strain Y.N.15.51 / Yellowstone #2) (Sulfolobus islandicus): pth (C3NF60)
- Saccharolobus solfataricus (strain ATCC 35092 / DSM 1617 / JCM 11322 / P2) (Sulfolobus solfataricus): pth (Q980V1)
- Saccharomyces cerevisiae (strain ATCC 204508 / S288c) (Baker's yeast): PTH2 (P34222), PTH1 (P38876)
- Saccharophagus degradans (strain 2-40 / ATCC 43961 / DSM 17024): pth (Q21FL6)
- Salinibacter ruber (strain DSM 13855 / M31): pth (Q2S4D2)
- Salmo salar (Atlantic salmon): mrpl58 (B5XAM2)
- Salmonella agona (strain SL483): pth (B5F4G7)
- Salmonella choleraesuis (strain SC-B67): pth (Q57NM8)
- Salmonella dublin (strain CT_02021853): pth (B5FU10)
- Salmonella enteritidis PT4 (strain P125109): pth (B5R3J2)
- Salmonella gallinarum (strain 287/91 / NCTC 13346): pth (B5R917)
- Salmonella heidelberg (strain SL476): pth (B4TKB3)
- Salmonella newport (strain SL254): pth (B4SUH1)
- Salmonella paratyphi A (strain ATCC 9150 / SARB42): pth (Q5PCR7)
- Salmonella paratyphi B (strain ATCC BAA-1250 / SPB7): pth (A9MVZ4)
- Salmonella schwarzengrund (strain CVM19633): pth (B4TXV1)
- Salmonella typhi: pth (P0A282)
- Salmonella typhimurium (strain 14028s / SGSC 2262): pth (A0A0F6B281)
- Salmonella typhimurium (strain LT2 / SGSC1412 / ATCC 700720): pth (P0A281)
- Schizosaccharomyces pombe (strain 972 / ATCC 24843) (Fission yeast): SPAC19A8.14 (O13830), pth1 (O74806)
- Serratia proteamaculans (strain 568): pth (A8GD97)
- Shewanella amazonensis (strain ATCC BAA-1098 / SB2B): pth (A1S8R8)
- Shewanella baltica (strain OS155 / ATCC BAA-1091): pth (A3D7M5)
- Shewanella baltica (strain OS185): pth (A6WRI8)
- Shewanella baltica (strain OS195): pth (A9KZZ0)
- Shewanella baltica (strain OS223): pth (B8E6L3)
- Shewanella denitrificans (strain OS217 / ATCC BAA-1090 / DSM 15013): pth (Q12R19)
- Shewanella frigidimarina (strain NCIMB 400): pth (Q087J1)
- Shewanella halifaxensis (strain HAW-EB4): pth (B0TR35)
- Shewanella loihica (strain ATCC BAA-1088 / PV-4): pth (A3QH38)
- Shewanella oneidensis (strain ATCC 700550 / JCM 31522 / CIP 106686 / LMG 19005 / NCIMB 14063 / MR-1): pth (Q8EHN5)
- Shewanella putrefaciens (strain CN-32 / ATCC BAA-453): pth (A4Y9D9)
- Shewanella sediminis (strain HAW-EB3): pth (A8FYZ9)
- Shewanella sp. (strain ANA-3): pth (A0KTX7)
- Shewanella sp. (strain MR-4): pth (Q0HLI0)
- Shewanella sp. (strain MR-7): pth (Q0HXT4)
- Shewanella woodyi (strain ATCC 51908 / MS32): pth (B1KDV1)
- Shigella boydii serotype 18 (strain CDC 3083-94 / BS512): pth (B2TZV2)
- Shigella boydii serotype 4 (strain Sb227): pth (Q31ZP7)
- Shigella dysenteriae serotype 1 (strain Sd197): pth (Q32H03)
- Shigella flexneri: pth (Q83LE1)
- Shigella flexneri serotype 5b (strain 8401): pth (Q0T5J1)
- Shigella sonnei (strain Ss046): pth (Q3Z0S2)
- Shouchella clausii (strain KSM-K16) (Alkalihalobacillus clausii): pth (Q5WAD6)
- Sinorhizobium fredii (strain NBRC 101917 / NGR234): pth (C3MFM4)
- Sodalis glossinidius (strain morsitans): pth (Q2NRR9)
- Solibacter usitatus (strain Ellin6076): pth (Q01QR3)
- Solidesulfovibrio magneticus (strain ATCC 700980 / DSM 13731 / RS-1) (Desulfovibrio magneticus): pth (C4XHR2)
- Sorangium cellulosum (strain So ce56) (Polyangium cellulosum (strain So ce56)): pth (A9GXK1)
- Sphingopyxis alaskensis (strain DSM 13593 / LMG 18877 / RB2256) (Sphingomonas alaskensis): pth (Q1GSP1)
- Staphylococcus aureus: pth (Q6YP15)
- Staphylococcus aureus (strain COL): pth (Q5HIH3)
- Staphylococcus aureus (strain JH1): pth (A6TYX7)
- Staphylococcus aureus (strain JH9): pth (A5IQ55)
- Staphylococcus aureus (strain MRSA252): pth (Q6GJG9)
- Staphylococcus aureus (strain MSSA476): pth (Q6GBY6)
- Staphylococcus aureus (strain MW2): pth (P65869)
- Staphylococcus aureus (strain Mu3 / ATCC 700698): pth (A7WYQ5)
- Staphylococcus aureus (strain Mu50 / ATCC 700699): pth (P65867)
- Staphylococcus aureus (strain N315): pth (P65868)
- Staphylococcus aureus (strain NCTC 8325 / PS 47): pth (Q2G0R9)
- Staphylococcus aureus (strain Newman): pth (A6QEF5)
- Staphylococcus aureus (strain USA300 / TCH1516): pth (A8Z0Z1)
- Staphylococcus aureus (strain USA300): pth (Q2FJD9)
- Staphylococcus aureus (strain bovine RF122 / ET3-1): pth (Q2YVY3)
- Staphylococcus carnosus (strain TM300): pth (B9DLD9)
- Staphylococcus epidermidis (strain ATCC 12228 / FDA PCI 1200): pth (Q8CQU9)
- Staphylococcus epidermidis (strain ATCC 35984 / DSM 28319 / BCRC 17069 / CCUG 31568 / BM 3577 / RP62A): pth (Q5HRQ3)
- Staphylococcus haemolyticus (strain JCSC1435): pth (Q4L3F9)
- Staphylococcus saprophyticus subsp. saprophyticus (strain ATCC 15305 / DSM 20229 / NCIMB 8711 / NCTC 7292 / S-41): pth (Q49V11)
- Staphylothermus marinus (strain ATCC 43588 / DSM 3639 / JCM 9404 / F1): pth (A3DMF7)
- Stenotrophomonas maltophilia (strain K279a): pth (B2FQ21)
- Stenotrophomonas maltophilia (strain R551-3): pth (B4SKT5)
- Streptococcus agalactiae serotype III (strain NEM316): pth (Q8E7Y8)
- Streptococcus agalactiae serotype Ia (strain ATCC 27591 / A909 / CDC SS700): pth (Q3K419)
- Streptococcus agalactiae serotype V (strain ATCC BAA-611 / 2603 V/R): pth (Q8E2I1)
- Streptococcus equi subsp. equi (strain 4047): pth (C0M9G4)
- Streptococcus equi subsp. zooepidemicus (strain H70): pth (C0MC67)
- Streptococcus equi subsp. zooepidemicus (strain MGCS10565): pth (B4U5H3)
- Streptococcus gordonii (strain Challis / ATCC 35105 / BCRC 15272 / CH1 / DL1 / V288): pth (A8B006)
- Streptococcus mutans serotype c (strain ATCC 700610 / UA159): pth (Q8DWN5)
- Streptococcus pneumoniae (strain 70585): pth (C1C986)
- Streptococcus pneumoniae (strain ATCC 700669 / Spain 23F-1): pth (B8ZJI3)
- Streptococcus pneumoniae (strain ATCC BAA-255 / R6): pth (Q8DRQ2)
- Streptococcus pneumoniae (strain CGSP14): pth (B2IQZ3)
- Streptococcus pneumoniae (strain Hungary19A-6): pth (B1I6X7)
- Streptococcus pneumoniae (strain JJA): pth (C1CH85)
- Streptococcus pneumoniae (strain P1031): pth (C1CN70)
- Streptococcus pneumoniae (strain Taiwan19F-14): pth (C1CNN8)
- Streptococcus pneumoniae serotype 19F (strain G54): pth (B5E572)
- Streptococcus pneumoniae serotype 2 (strain D39 / NCTC 7466): pth (Q04N59)
- Streptococcus pneumoniae serotype 4 (strain ATCC BAA-334 / TIGR4): pth (Q97TD1)
- Streptococcus pyogenes serotype M1: pth (Q9A206)
- Streptococcus pyogenes serotype M12 (strain MGAS2096): pth (Q1JEA1)
- Streptococcus pyogenes serotype M12 (strain MGAS9429): pth (Q1JP56)
- Streptococcus pyogenes serotype M18 (strain MGAS8232): pth (Q8P327)
- Streptococcus pyogenes serotype M2 (strain MGAS10270): pth (Q1JJA3)
- Streptococcus pyogenes serotype M28 (strain MGAS6180): pth (Q48VW8)
- Streptococcus pyogenes serotype M3 (strain ATCC BAA-595 / MGAS315): pth (P0DD50)
- Streptococcus pyogenes serotype M3 (strain SSI-1): pth (P0DD51)
- Streptococcus pyogenes serotype M4 (strain MGAS10750): pth (Q1J956)
- Streptococcus pyogenes serotype M49 (strain NZ131): pth (B5XIP6)
- Streptococcus pyogenes serotype M5 (strain Manfredo): pth (A2RBX7)
- Streptococcus pyogenes serotype M6 (strain ATCC BAA-946 / MGAS10394): pth (Q5XEM3)
- Streptococcus sanguinis (strain SK36): pth (A3CJX1)
- Streptococcus suis (strain 05ZYH33): pth (A4VS92)
- Streptococcus suis (strain 98HAH33): pth (A4VYI0)
- Streptococcus thermophilus (strain ATCC BAA-250 / LMG 18311): pth (Q5M6L4)
- Streptococcus thermophilus (strain ATCC BAA-491 / LMD-9): pth (Q03N21)
- Streptococcus thermophilus (strain CNRZ 1066): pth (Q5M222)
- Streptococcus uberis (strain ATCC BAA-854 / 0140J): pth (B9DSP2)
- Streptomyces avermitilis (strain ATCC 31267 / DSM 46492 / JCM 5070 / NBRC 14893 / NCIMB 12804 / NRRL 8165 / MA-4680): pth (Q82HE5)
- Streptomyces coelicolor (strain ATCC BAA-471 / A3(2) / M145): pth (Q9K3T8)
- Sulfolobus acidocaldarius (strain ATCC 33909 / DSM 639 / JCM 8929 / NBRC 15157 / NCIMB 11770): pth (Q877G5)
- Sulfurihydrogenibium sp. (strain YO3AOP1): pth (B2V6V4)
- Sulfurimonas denitrificans (strain ATCC 33889 / DSM 1251) (Thiomicrospira denitrificans (strain ATCC 33889 / DSM 1251)): pth (Q30TD4)
- Sulfurisphaera tokodaii (strain DSM 16993 / JCM 10545 / NBRC 100140 / 7) (Sulfolobus tokodaii): pth (Q976I0)
- Sulfurovum sp. (strain NBC37-1): pth (A6QBZ2)
- Symbiobacterium thermophilum (strain DSM 24528 / JCM 14929 / IAM 14863 / T): pth (Q67JD0)
- Synechococcus elongatus (strain ATCC 33912 / PCC 7942 / FACHB-805) (Anacystis nidulans R2): pth (Q31RR0)
- Synechococcus sp. (strain ATCC 27144 / PCC 6301 / SAUG 1402/1) (Anacystis nidulans): pth (Q5N2J4)
- Synechococcus sp. (strain CC9311): pth (Q0IDC6)
- Synechococcus sp. (strain CC9605): pth (Q3AMZ1)
- Synechococcus sp. (strain CC9902): pth (Q3AUQ0)
- Synechococcus sp. (strain JA-2-3B'a(2-13)) (Cyanobacteria bacterium Yellowstone B-Prime): pth (Q2JNF7)
- Synechococcus sp. (strain JA-3-3Ab) (Cyanobacteria bacterium Yellowstone A-Prime): pth (Q2JV16)
- Synechocystis sp. (strain ATCC 27184 / PCC 6803 / Kazusa): pth (Q59989)
- Syntrophomonas wolfei subsp. wolfei (strain DSM 2245B / Goettingen): pth (Q0B0S6)
- Syntrophotalea carbinolica (strain DSM 2380 / NBRC 103641 / GraBd1) (Pelobacter carbinolicus): pth (Q3A314)
- Syntrophus aciditrophicus (strain SB): pth (Q2LUK5)
- Teredinibacter turnerae (strain ATCC 39867 / T7901): pth (C5BT03)
- Thermoanaerobacter pseudethanolicus (strain ATCC 33223 / 39E) (Clostridium thermohydrosulfuricum): pth (B0KBG1)
- Thermoanaerobacter sp. (strain X514): pth (B0K466)
- Thermobifida fusca (strain YX): pth (Q47SW2)
- Thermococcus kodakarensis (strain ATCC BAA-918 / JCM 12380 / KOD1) (Pyrococcus kodakaraensis (strain KOD1)): pth (Q5JDB8)
- Thermococcus onnurineus (strain NA1): pth (B6YTE3)
- Thermococcus sibiricus (strain DSM 12597 / MM 739): pth (C6A1K8)
- Thermodesulfovibrio yellowstonii (strain ATCC 51303 / DSM 11347 / YP87): pth (B5YG54)
- Thermoplasma acidophilum (strain ATCC 25905 / DSM 1728 / JCM 9062 / NBRC 15155 / AMRC-C165): pth (Q9HLW6)
- Thermoplasma volcanium (strain ATCC 51530 / DSM 4299 / JCM 9571 / NBRC 15438 / GSS1): pth (Q97CB4)
- Thermosynechococcus vestitus (strain NIES-2133 / IAM M-273 / BP-1): pth (Q8DJ45)
- Thermotoga maritima (strain ATCC 43589 / DSM 3109 / JCM 10099 / NBRC 100826 / MSB8): pth (Q9X1W1)
- Thermotoga neapolitana (strain ATCC 49049 / DSM 4359 / NBRC 107923 / NS-E): pth (B9K7S5)
- Thermotoga petrophila (strain ATCC BAA-488 / DSM 13995 / JCM 10881 / RKU-1): pth (A5ILV6)
- Thermotoga sp. (strain RQ2): pth (B1LBD6)
- Thermus thermophilus (strain ATCC 27634 / DSM 579 / HB8): pth (Q5SHZ2)
- Thermus thermophilus (strain ATCC BAA-163 / DSM 7039 / HB27): pth (Q72IA8)
- Thiobacillus denitrificans (strain ATCC 25259 / T1): pth (Q3SLR3)
- Tolumonas auensis (strain DSM 9187 / NBRC 110442 / TA 4): pth (C4L932)
- Treponema denticola (strain ATCC 35405 / DSM 14222 / CIP 103919 / JCM 8153 / KCTC 15104): pth (Q73Q01)
- Treponema pallidum (strain DSM 117211 / Nichols): pth (O83975)
- Treponema pallidum subsp. pallidum (strain SS14): pth (B2S4P8)
- Trichlorobacter lovleyi (strain ATCC BAA-1151 / DSM 17278 / SZ) (Geobacter lovleyi): pth (B3E6F9)
- Trichodesmium erythraeum (strain IMS101): pth (Q110N1)
- Trichormus variabilis (strain ATCC 29413 / PCC 7937) (Anabaena variabilis): pth (Q3M4P0)
- Tropheryma whipplei (strain TW08/27) (Whipple's bacillus): pth (Q83HD8)
- Tropheryma whipplei (strain Twist) (Whipple's bacillus): pth (Q83FR1)
- Ureaplasma parvum serovar 3 (strain ATCC 27815 / 27 / NCTC 11736): pth (B1AI63)
- Ureaplasma parvum serovar 3 (strain ATCC 700970): pth (Q9PR67)
- Ureaplasma urealyticum serovar 10 (strain ATCC 33699 / Western): pth (B5ZAQ7)
- Variovorax paradoxus (strain S110): pth (C5CYZ7)
- Vesicomyosocius okutanii subsp. Calyptogena okutanii (strain HA): pth (A5CVE8)
- Vibrio atlanticus (strain LGP32) (Vibrio splendidus (strain Mel32)): pth (B7VKG8)
- Vibrio campbellii (strain ATCC BAA-1116): pth (A7MY77)
- Vibrio cholerae serotype O1 (strain ATCC 39315 / El Tor Inaba N16961): pth (Q9KQ21)
- Vibrio cholerae serotype O1 (strain ATCC 39541 / Classical Ogawa 395 / O395): pth (A5F686)
- Vibrio cholerae serotype O1 (strain M66-2): pth (C3LPI9)
- Vibrio parahaemolyticus serotype O3:K6 (strain RIMD 2210633): pth (Q87RN9)
- Vibrio vulnificus (strain CMCP6): pth (Q8DFF4)
- Vibrio vulnificus (strain YJ016): pth (Q7MMZ2)
- Wigglesworthia glossinidia brevipalpis: pth (Q8D2K4)
- Wolbachia pipientis wMel: pth (Q73II8)
- Wolbachia sp. subsp. Brugia malayi (strain TRS): pth (Q5GTI9)
- Wolbachia sp. subsp. Drosophila simulans (strain wRi): pth (C0R594)
- Wolinella succinogenes (strain ATCC 29543 / DSM 1740 / CCUG 13145 / JCM 31913 / LMG 7466 / NCTC 11488 / FDC 602W) (Vibrio succinogenes): pth (Q7M7U8)
- Xanthobacter versatilis: pth (A7IIK5)
- Xanthomonas campestris pv. campestris (strain 8004): pth (Q4URC3)
- Xanthomonas campestris pv. campestris (strain ATCC 33913 / DSM 3586 / NCPPB 528 / LMG 568 / P 25): pth (Q8PC61)
- Xanthomonas citri pv. citri (strain 306): pth (Q8PNT8)
- Xanthomonas euvesicatoria pv. vesicatoria (strain 85-10) (Xanthomonas campestris pv. vesicatoria): pth (Q3BX00)
- Xanthomonas oryzae pv. oryzae (strain KACC10331 / KXO85): pth (Q5GWR6)
- Xanthomonas oryzae pv. oryzae (strain MAFF 311018): pth (Q2NZW9)
- Xanthomonas oryzae pv. oryzae (strain PXO99A): pth (B2SQP2)
- Xylella fastidiosa (strain 9a5c): pth (Q9PA78)
- Xylella fastidiosa (strain M12): pth (B0U5Y6)
- Xylella fastidiosa (strain M23): pth (B2IA78)
- Xylella fastidiosa (strain Temecula1 / ATCC 700964): pth (Q87A24)
- Yersinia enterocolitica serotype O:8 / biotype 1B (strain NCTC 13174 / 8081): pth (A1JRW1)
- Yersinia pestis: pth (Q8ZEY4)
- Yersinia pestis bv. Antiqua (strain Antiqua): pth (Q1C861)
- Yersinia pestis bv. Antiqua (strain Nepal516): pth (Q1CJK8)
- Yersinia pseudotuberculosis serotype I (strain IP32953): pth (Q66AY1)
- Yersinia pseudotuberculosis serotype O:1b (strain IP 31758): pth (A7FIG9)
- Zymomonas mobilis subsp. mobilis (strain ATCC 31821 / ZM4 / CP4): pth (Q5NL75)
